Reaction: H2O + NADP+ + 1-Octanal <-> H+ + NADPH + Octanoate (SABIO-RK)

Bacillus subtilis: aldehyde dehydrogenase (NAD+) (EC 1.2.1.3), gucD (P42236). Source: alpha-ketoglutaric semialdehyde dehydrogenase isozymes involved in metabolic pathways of D-glucarate, D-galactarate, and hydroxy-L-proline. Molecular and metabolic convergent evolution (PMID 17202142).
  1-Octanal + NADP+ + H2O => NADPH + Octanoate + H+; rate law Michaelis-Menten; recombinant; pH 7.2, 25 °C; concentration(1-Octanal) 1e-05 to 0.0005 M, concentration(NADP+) 0.0015 M, Vmax 1.45e-05 ± 1e-06 katal g^-1, Km(1-Octanal) 3.52e-05 ± 6.7e-06 M, kcat/Km(1-Octanal) 2.82e+04 ± 3300 M^-1 s^-1, kcat 0.97 ± 0.09 s^-1
Homo sapiens: aldehyde dehydrogenase [NAD(P)+] (EC 1.2.1.5).
  H2O + NADP+ + 1-Octanal => NADPH + Octanoate + H+; rate law Michaelis-Menten; pH 8.1, 37 °C; Vmax/Km(1-Octanal) 2.283 l g^-1 s^-1, concentration(NADP+) 0.004 M, concentration(1-Octanal) 1e-05 to 0.0005 M, Km(1-Octanal) 6.7e-05 M, Vmax 0.0001533 mol s^-1 g^-1
Homo sapiens: aldehyde dehydrogenase [NAD(P)+] (EC 1.2.1.5), ALDH3A1 (P30838). Source: Human aldehyde dehydrogenase 3A1 (ALDH3A1): biochemical characterization and immunohistochemical localization in the cornea (PMID 12943535).
  1-Octanal + NADP+ + H2O => Octanoate + H+ + NADPH; tissue corneal epithelium; rate law Michaelis-Menten; recombinant; pH 8, 25 °C; Km(1-Octanal) 1e-06 ± 2e-07 M, Vmax 4.183e-06 ± 1.833e-07 mol s^-1 g^-1, concentration(NADP+) 0.0025 M, concentration(1-Octanal) 0 to 1e-05 M
Homo sapiens: aldehyde dehydrogenase [NAD(P)+] (EC 1.2.1.5), ALDH3A1 (P30838). Source: Identification and characterization of a novel class 3 aldehyde dehydrogenase overexpressed in a human breast adenocarcinoma cell line exhibiting oxazaphosphorine-specific acquired resistance (PMID 8328987).
  NADP+ + 1-Octanal + H2O => NADPH + H+ + Octanoate; tissue gastric mucosa; rate law Michaelis-Menten; pH 8.1, 37 °C; Vmax/Km(1-Octanal) 3.133 l g^-1 s^-1, Km(1-Octanal) 0.000104 M, concentration(NADP+) 0.004 M, concentration(1-Octanal) 1e-05 to 0.0005 M, Vmax 0.0003257 mol s^-1 g^-1